Ortholog: solute carrier family 35, member C2
KEGG ortholog K15280
Symbol: SLC35C2

[Functional classification]
KEGG Orthology (KO) > Brite Hierarchies > Protein families: signaling and cellular processes > Transporters
Transporters > Solute carrier family (SLC) > SLC35: Nucleoside-sugar transporter

[Genes in model organisms]
Homo sapiens (human): SLC35H1
Mus musculus (house mouse): Slc35h1
Drosophila melanogaster (fruit fly): CG14971
Caenorhabditis elegans (nematode): Y47G6A.7
Saccharomyces cerevisiae (budding yeast): YMD8
Arabidopsis thaliana (thale cress): AT1G06470
Rattus norvegicus (rat): Slc35c2
Schizosaccharomyces pombe (fission yeast): pet3
Oryza sativa japonica (Japanese rice): 4324622, 4340163

[Cross-references]
COG: COG0697
TC: 2.A.7

[References]
Ishida N and Kawakita M. Molecular physiology and pathology of the nucleotide sugar transporter family (SLC35). Pflugers Arch 447:768-75 (2004) PMID:12759756
